acetylthiocholine iodide
Cnaphalocrocis medinalis, Comparative Toxicogenomics Database, MeSH C543539

Interactions in context:
- ACHE protein results in increased hydrolysis of acetylthiocholine iodide (PMID 27447944)
